MTX2 (metaxin 2)
Signalling relations curated in SPIKE. Organism: Homo sapiens.

Upstream: MYC activates (+) MTX2 by transcription regulation. MYC putative target genes [Zeller 2006, PMID 17093053]